ModelSEED biochemistry: compounds

12alpha-Hydroxy-5beta-pregnane-3,20-dione (cpd11075): formula C21H32O3, charge 0, mass 332.0; SMILES CC(=O)[C@H]1CC[C@H]2[C@@H]3CC[C@@H]4CC(=O)CC[C@]4(C)[C@H]3C[C@H](O)[C@]12C; InChIKey WOUWWZYKGYDVMI-PHFNMVBRSA-N; KEGG C15384
A-Nortestololactone (cpd11076): formula C18H24O3, charge 0, mass 288.0; SMILES C[C@]12CC(=O)C=C1CC[C@@H]1[C@@H]2CC[C@]2(C)OC(=O)CC[C@@H]12; InChIKey RTTQARJXLDHUQT-RCMKLKEOSA-N; synonyms D-Homo-A-nor-17a-oxaandrost-3(5)-ene-2,17-dione; KEGG C15385
D-Homo-17a-oxaandrosta-4,6-diene-3,17-dione (cpd11077): formula C19H24O3, charge 0, mass 300.0; SMILES C[C@]12CCC(=O)C=C1C=C[C@@H]1[C@@H]2CC[C@]2(C)OC(=O)CC[C@@H]12; InChIKey WBVXIQWOMMQAAX-DZBHQSCQSA-N; KEGG C15386
1-Dehydro-9-fluoro-11-oxotestololactone (cpd11078): formula C19H21FO4, charge 0, mass 332.0; SMILES C[C@]12C=CC(=O)C=C1CC[C@H]1[C@@H]3CCC(=O)O[C@@]3(C)CC(=O)[C@@]12F; InChIKey YIGCZRBQSHBYRL-ZENYQMPMSA-N; KEGG C15387
17-Vinylestradiol 3-methyl ether (cpd11079): formula C21H28O2, charge 0, mass 312.0; SMILES C=C[C@]1(O)CC[C@H]2[C@@H]3CCc4cc(OC)ccc4[C@H]3CC[C@@]21C; InChIKey BFJGDRRSEQORFA-MJCUULBUSA-N; synonyms 3-Methoxy-19-nor-17alpha-pregna-1,3,5(10),20-tetraen-17-ol; KEGG C15388
Stilbamidine dihydrochloride (cpd11080): formula C16H18Cl2N4, charge 0, mass 264.0; SMILES NC(=[NH2+])c1ccc(/C=C/c2ccc(C(N)=[NH2+])cc2)cc1.[Cl-].[Cl-]; InChIKey BJYYRSDXFXLJIV-SEPHDYHBSA-N; synonyms 4,4'-Stilbenedicarboxamidine dihydrochloride; KEGG C15389
1alpha,5alpha-Epidithio-17a-oxa-D-homoandrostan-3,17-dione (cpd11081): formula C19H26O3S2, charge 0, mass 366.0; SMILES C[C@]12[C@@H]3CC(=O)C[C@@]1(CC[C@@H]1[C@@H]2CC[C@]2(C)OC(=O)CC[C@@H]12)SS3; InChIKey ROCVZARQFKQHCD-FQRJZAEESA-N; KEGG C15390
3alpha,12alpha-Dihydroxy-5beta-pregnan-20-one (cpd11082): formula C21H34O3, charge 0, mass 334.0; SMILES CC(=O)[C@H]1CC[C@H]2[C@@H]3CC[C@@H]4C[C@H](O)CC[C@]4(C)[C@H]3C[C@H](O)[C@]12C; InChIKey QIVOTMOKECOCJC-OCBUSJJZSA-N; KEGG C15391
1-Chloro-4-(2,2-dichloro-1-phenylethyl)benzene (cpd11083): formula C14H11Cl3, charge 0, mass 284.0; SMILES Clc1ccc(C(c2ccccc2)C(Cl)Cl)cc1; InChIKey WGVZTXVTROOVLN-UHFFFAOYSA-N; synonyms 1,1-Dichloro-2-(p-chlorophenyl)-2-phenylethane; KEGG C15392
2-Chlorobenzhydrol (cpd11084): formula C13H11ClO, charge 0, mass 218.0; SMILES OC(c1ccccc1)c1ccccc1Cl; InChIKey JGDRELLAZGINQM-UHFFFAOYSA-N; KEGG C15393
6-(2,2,2-Trifluoroacetamide)-3,4-benzocoumarin (cpd11085): formula C15H8F3NO3, charge 0, mass 307.0; SMILES O=C(Nc1ccc2oc(=O)c3ccccc3c2c1)C(F)(F)F; InChIKey XUKKGDUMWVJYEZ-UHFFFAOYSA-N; synonyms 2,2,2-Trifluoro-N-(6-oxo-6H-dibenzo[b,d]pyran-2-yl)acetamide; KEGG C15394
4-Methyl-19-nortestosterone (cpd11086): formula C19H28O2, charge 0, mass 288.0; SMILES CC1=C2CC[C@@H]3[C@H](CC[C@]4(C)[C@@H](O)CC[C@@H]34)[C@H]2CCC1=O; InChIKey LKABUQNJWMHBKS-FIAUESIKSA-N; synonyms 17beta-Hydroxy-4-methylestr-4-en-3-one; KEGG C15395
3beta-Chloro-5-androsten-17beta-ol (cpd11087): formula C19H29ClO, charge 0, mass 308.0; SMILES C[C@]12CC[C@H]3[C@@H](CC=C4C[C@@H](Cl)CC[C@@]43C)[C@@H]1CC[C@@H]2O; InChIKey HYYXUOULPYGCRM-LOVVWNRFSA-N; KEGG C15396
6-(2-Chloroallylthio)purine (cpd11088): formula C8H7ClN4S, charge 0, mass 226.0; SMILES C=C(Cl)CSc1ncnc2[nH]cnc12; InChIKey DHCQTENXTQSPQS-UHFFFAOYSA-N; KEGG C15397
10,13-Dimethyl-11-docosyne-10,13-diol (cpd11089): formula C24H46O2, charge 0, mass 366.0; SMILES CCCCCCCCCC(C)(O)C#CC(C)(O)CCCCCCCCC; InChIKey SVJREAUWQPERAY-UHFFFAOYSA-N; KEGG C15398
17-Methyl-5alpha-androstane-11beta,17beta-diol (cpd11090): formula C20H34O2, charge 0, mass 306.0; SMILES C[C@]12CCCC[C@@H]1CC[C@@H]1[C@@H]2[C@@H](O)C[C@@]2(C)[C@H]1CC[C@]2(C)O; InChIKey XAECMTJMUAHJFL-BIQOYULWSA-N; KEGG C15399
9-Chloro-11beta-hydroxy-17-methyltestosterone (cpd11091): formula C20H29ClO3, charge 0, mass 352.0; SMILES C[C@]1(O)CC[C@H]2[C@@H]3CC=C4CC(=O)CC[C@]4(C)[C@@]3(Cl)[C@@H](O)C[C@@]21C; InChIKey RSRLTTJFARBKBA-RBZZARIASA-N; synonyms 9-Chloro-11beta,17beta-dihydroxy-17-methylandrost-4-en-3-one; KEGG C15400
11beta-Hydroxy-4,17-dimethyltestosterone (cpd11092): formula C21H32O3, charge 0, mass 332.0; SMILES CC1=C2CC[C@@H]3[C@H]([C@@H](O)C[C@@]4(C)[C@H]3CC[C@]4(C)O)[C@@]2(C)CCC1=O; InChIKey WGWIOQHCYQKREK-HWNNUFKUSA-N; synonyms 11beta,17beta-Dihydroxy-4,17-dimethylandrost-4-en-3-one; KEGG C15401
1-Dehydro-7alpha,17-dimethyltestosterone (cpd11093): formula C21H30O2, charge 0, mass 314.0; SMILES C[C@@H]1C=C2CC(=O)C=C[C@]2(C)[C@H]2CC[C@@]3(C)[C@@H](CC[C@]3(C)O)[C@H]12; InChIKey JTBVIBPDXHALNC-VLOLGRDOSA-N; synonyms 17beta-Hydroxy-7alpha,17-dimethylandrosta-1,4-dien-3-one; KEGG C15402
Tetrahydro-21-deoxycortisol (cpd11094): formula C21H34O4, charge 0, mass 350.0; SMILES CC(=O)[C@@]1(O)CC[C@H]2[C@@H]3CC[C@@H]4C[C@H](O)CC[C@]4(C)[C@H]3[C@@H](O)C[C@@]21C; InChIKey VHYUGQIWISVBRT-SUTVCERISA-N; synonyms 3alpha,11beta,17alpha-Trihydroxy-5beta-pregnan-20-one; KEGG C15403
3beta,17-Dihydroxy-5alpha-pregnane-11,20-dione 3-acetate (cpd11095): formula C23H34O5, charge 0, mass 390.0; SMILES CC(=O)O[C@H]1CC[C@@]2(C)[C@@H](CC[C@@H]3[C@@H]2C(=O)C[C@@]2(C)[C@H]3CC[C@]2(O)C(C)=O)C1; InChIKey RSBZZVJLNTXCGU-FEQOUAIHSA-N; KEGG C15404
17beta-Carbomethoxyandrost-5-en-3beta-ol (cpd11096): formula C21H32O3, charge 0, mass 332.0; SMILES COC(=O)[C@H]1CC[C@H]2[C@@H]3CC=C4C[C@@H](O)CC[C@]4(C)[C@H]3CC[C@]12C; InChIKey WGYHVQYXJNPQAA-WPWXJNKXSA-N; synonyms 3beta-Hydroxyandrost-5-ene-17beta-carboxylic acid methyl ester; KEGG C15405
5alpha-Androst-1-ene-3,11,17-trione (cpd11097): formula C19H24O3, charge 0, mass 300.0; SMILES C[C@]12C=CC(=O)C[C@@H]1CC[C@@H]1[C@@H]2C(=O)C[C@]2(C)C(=O)CC[C@@H]12; InChIKey NYLSQMMWVJMFFO-XNTXBEAUSA-N; KEGG C15406
9-Chloro-17beta-hydroxy-17-methylandrost-4-ene-3,11-dione (cpd11098): formula C20H27ClO3, charge 0, mass 350.0; SMILES C[C@]1(O)CC[C@H]2[C@@H]3CC=C4CC(=O)CC[C@]4(C)[C@@]3(Cl)C(=O)C[C@@]21C; InChIKey NXEPBANMVAJIAL-MWTXUKJESA-N; KEGG C15407
2alpha-Fluorotestosterone propionate (cpd11099): formula C22H31FO3, charge 0, mass 362.0; SMILES CCC(=O)O[C@H]1CC[C@H]2[C@@H]3CC=C4CC(=O)[C@H](F)C[C@]4(C)[C@H]3CC[C@]12C; InChIKey PQWYNPXSWXIIBE-UNIYACPOSA-N; synonyms 2alpha-Fluoro-17beta-hydroxyandrost-4-en-3-one propionate; KEGG C15408
17beta-Hydroxy-A-norandrost-3(5)-en-2-one propionate (cpd11100): formula C21H30O3, charge 0, mass 330.0; SMILES CCC(=O)O[C@H]1CC[C@H]2[C@@H]3CC=C4CC(=O)C[C@]4(C)[C@H]3CC[C@]12C; InChIKey LISBDQSOJIRQAV-ZKHIMWLXSA-N; KEGG C15409
1-(o-Chlorophenyl)-1-(p-chlorophenyl)ethane (cpd11101): formula C14H12Cl2, charge 0, mass 250.0; SMILES CC(c1ccc(Cl)cc1)c1ccccc1Cl; InChIKey MVWVMBLDBKTOJG-UHFFFAOYSA-N; synonyms 1-Chloro-2-[1-(4-chlorophenyl)ethyl]benzene; KEGG C15410
2-Chloro-1,2-diphenylethylamine hydrochloride (cpd11102): formula C14H15Cl2N, charge 0, mass 231.0; SMILES [Cl-].[NH3+]C(c1ccccc1)C(Cl)c1ccccc1; InChIKey GVKJUMBEYUTLLX-UHFFFAOYSA-N; synonyms beta-Chloro-alpha-phenylbenzeneethanamine hydrochloride; KEGG C15411
4-Methyltestosterone (cpd11103): formula C20H30O2, charge 0, mass 302.0; SMILES CC1=C2CC[C@H]3[C@@H]4CC[C@H](O)[C@@]4(C)CC[C@@H]3[C@@]2(C)CCC1=O; InChIKey RSOKUNXLBOCFIH-INAMJSSCSA-N; synonyms 17beta-Hydroxy-4-methylandrost-4-en-3-one; KEGG C15412
17beta-Hydroxy-4,4,17-trimethylandrost-5-en-3-one (cpd11104): formula C22H34O2, charge 0, mass 330.0; SMILES CC1(C)C(=O)CC[C@@]2(C)C1=CC[C@@H]1[C@@H]2CC[C@@]2(C)[C@H]1CC[C@]2(C)O; InChIKey WSGNVOUHNLZNHQ-OFUYBIASSA-N; KEGG C15413
6alpha-Fluorotestosterone acetate (cpd11105): formula C21H29FO3, charge 0, mass 348.0; SMILES CC(=O)O[C@H]1CC[C@H]2[C@@H]3C[C@H](F)C4=CC(=O)CC[C@]4(C)[C@H]3CC[C@]12C; InChIKey WPNUMSNCHRJGOV-CWFJNAJYSA-N; synonyms 6alpha-Fluoro-17beta-hydroxyandrost-4-en-3-one acetate; KEGG C15414
1-Phenyltetrazole-5-thiol (cpd11106): formula C7H6N4S, charge 0, mass 178.0; SMILES S=c1[nH]nnn1-c1ccccc1; InChIKey GGZHVNZHFYCSEV-UHFFFAOYSA-N; synonyms 1-Phenyl-5-mercaptotetrazole; KEGG C15415
6-Ketodihydrotestosterone (cpd11107): formula C19H28O3, charge 0, mass 304.0; SMILES C[C@]12CCC(=O)C[C@@H]1C(=O)C[C@@H]1[C@@H]2CC[C@]2(C)[C@@H](O)CC[C@@H]12; InChIKey SOQWQZZNPGBTQR-YDOJUKJESA-N; synonyms 17beta-Hydroxy-5alpha-androstan-3,6-dione; KEGG C15416
3beta-Acetoxy-5alpha-pregnan-20-one (cpd11108): formula C23H36O3, charge 0, mass 360.0; SMILES CC(=O)O[C@H]1CC[C@@]2(C)[C@@H](CC[C@@H]3[C@@H]2CC[C@]2(C)[C@@H](C(C)=O)CC[C@@H]32)C1; InChIKey GFHOQCXDABGYAL-POBGKJHXSA-N; synonyms 3beta-Hydroxy-5alpha-pregnan-20-one acetate; KEGG C15417
5-(alpha-Phenylethyl)semioxamazide (cpd11109): formula C10H13N3O2, charge 0, mass 207.0; SMILES CC(NC(=O)C(=O)NN)c1ccccc1; InChIKey UQXPGBTUPFWHEF-UHFFFAOYSA-N; synonyms 5-(alpha-Methylbenzyl)semioxamazide; KEGG C15418
trans-2-Phenylcyclopropanecarboxylic acid (cpd11110): formula C10H9O2, charge -1, mass 161.0; SMILES O=C([O-])[C@@H]1C[C@H]1c1ccccc1; InChIKey AHDDRJBFJBDEPW-DTWKUNHWSA-M; KEGG C15419
5alpha-Pregn-2-en-20-one (cpd11111): formula C21H32O, charge 0, mass 300.0; SMILES CC(=O)[C@H]1CC[C@H]2[C@@H]3CC[C@H]4CC=CC[C@]4(C)[C@H]3CC[C@]12C; InChIKey PERPPAKFLWZECF-QYYVTAPASA-N; KEGG C15420
2-Methyl-5alpha-androst-2-en-17beta-ol acetate (cpd11112): formula C22H34O2, charge 0, mass 330.0; SMILES CC(=O)O[C@H]1CC[C@H]2[C@@H]3CC[C@H]4CC=C(C)C[C@]4(C)[C@H]3CC[C@]12C; InChIKey BNUOBHYLRSENSB-BHXFFAOXSA-N; KEGG C15421
2alpha-Methyl-17beta-[(tetrahydro-2H-pyran-2-yl)oxy]-5alpha- androstan-3-one (cpd11113): formula C25H40O3, charge 0, mass 388.0; SMILES C[C@@H]1C[C@@]2(C)[C@@H](CC[C@@H]3[C@@H]2CC[C@]2(C)[C@@H](OC4CCCCO4)CC[C@@H]32)CC1=O; InChIKey NKYKRIBPUJYTRX-SCDCJRKHSA-N; synonyms 2alpha-Methyl-17beta-[(tetrahydro-2H-pyran-2-yl)oxy]-5alpha-androstan-3-one; KEGG C15422
3alpha,17beta-Diacetoxyandrost-4-ene (cpd11114): formula C23H34O4, charge 0, mass 374.0; SMILES CC(=O)O[C@H]1CC[C@H]2[C@@H]3CCC4=C[C@H](OC(C)=O)CC[C@]4(C)[C@H]3CC[C@]12C; InChIKey FKDRTPPOFBKQAT-KVWWBZGASA-N; synonyms Androst-4-ene-3alpha,17beta-diol diacetate; KEGG C15423
17beta-Estradiol 3-phosphate (cpd11115): formula C18H23O5P, charge -2, mass 351.0; SMILES C[C@]12CC[C@@H]3c4ccc(OP(=O)([O-])[O-])cc4CC[C@H]3[C@@H]1CC[C@@H]2O; InChIKey HRGSZQQJTWZVHP-ZBRFXRBCSA-L; synonyms Estra-1,3,5(10)-triene-3,17beta-diol 3-(dihydrogen phosphate); Estra-1,3,5(10)-triene-3,17beta-diol 3-phosphate; KEGG C15424
11-Deoxycorticosterone hydrogen succinate (cpd11116): formula C25H33O6, charge -1, mass 429.0; SMILES C[C@]12CC[C@H]3[C@@H](CC=C4CC(=O)CC[C@@]43C)[C@@H]1CC[C@@H]2C(=O)COC(=O)CCC(=O)[O-]; InChIKey AUCCUEIRFYPHAM-PQWRYPMOSA-M; synonyms 21-(3-Carboxy-1-oxopropoxy)pregn-4-ene-3,20-dione; 21-Hydroxypregn-4-ene-3,20-dione hydrogen succinate; KEGG C15425
2,5-Bis[(iodomercuri)methyl]-p-dioxane (cpd11117): formula C6H10Hg2I2O2, charge 0, mass 770.0; SMILES [I][Hg][CH2]C1COC([CH2][Hg][I])CO1; InChIKey NZOHALCQLXDJDI-UHFFFAOYSA-L; KEGG C15426
2-Amino-1,2-bis(p-chlorophenyl)ethanol (cpd11118): formula C14H14Cl2NO, charge 1, mass 282.0; SMILES [NH3+]C(c1ccc(Cl)cc1)C(O)c1ccc(Cl)cc1; InChIKey ILMMSBJXXQIEEM-UHFFFAOYSA-O; KEGG C15427
Madecassol (cpd11119): formula C48H78O19, charge 0, mass 958.0; SMILES C[C@H]1[C@H](C)CC[C@]2(C(=O)O[C@@H]3O[C@H](CO[C@@H]4O[C@H](CO)[C@@H](O[C@@H]5O[C@@H](C)[C@H](O)[C@@H](O)[C@H]5O)[C@H](O)[C@H]4O)[C@@H](O)[C@H](O)[C@H]3O)CC[C@]3(C)C(=CC[C@@H]4[C@@]5(C)C[C@@H](O)[C@H](O)[C@@](C)(CO)[C@@H]5CC[C@]43C)[C@H]12; InChIKey WYQVAPGDARQUBT-FGWHUCSPSA-N; synonyms Asiaticoside; KEGG C15428
Cortisone 21-succinate (cpd11120): formula C25H31O8, charge -1, mass 459.0; SMILES C[C@]12CCC(=O)C=C1CC[C@@H]1[C@@H]2C(=O)C[C@@]2(C)[C@H]1CC[C@]2(O)C(=O)COC(=O)CCC(=O)[O-]; InChIKey WVSVAJGDZIWYBX-WFLBVZAHSA-M; synonyms 17,21-Dihydroxypregn-4-ene-3,11,20-trione 21-(hydrogensuccinate); 21-(3-Carboxy-1-oxopropoxy)-17-hydroxypregn-4-ene-3,11,20-trione; KEGG C15429
Estrone 17-O-carboxymethyloxime (cpd11121): formula C20H24NO4, charge -1, mass 342.0; SMILES C[C@]12CC[C@@H]3c4ccc(O)cc4CC[C@H]3[C@@H]1CC/C2=N\OCC(=O)[O-]; InChIKey UZKYYNQEKCAXLJ-YBFXVWRFSA-M; synonyms 3-Hydroxyestra-1,3,5(10)-trien-17-one O-(carboxymethyl)oxime; KEGG C15430